MNXR118159: phenylethyl acetate esterase

Reaction: phenethyl acetate (MNXM12629) + H2O (WATER) = H(+) (MNXM1) + 2-phenylethanol (MNXM2476) + acetate (MNXM26)
Mass and charge balanced.
EC numbers: 3.1.1

The same reaction in each source database:
- MetaCyc RXN-13543 (phenylethyl acetate esterase): phenylethyl acetate + H2O => 2-phenylethanol + acetate + H+
- ModelSEED rxn41874 (phenylethyl acetate esterase): H2O + Phenethyl acetate = Acetate + H+ + 2-phenylethanol
